Organism: Homo sapiens
Source: DisGeNet, disease

Members (2):
1. COL2A1, FN1

Category: Spondylometaphyseal dysplasia, 'corner fracture' type